Text mining of the figure suggests these Homo sapiens genes: TNF, IFNG, CD4
Text mining of the figure suggests these Mus musculus genes: Tnf, Ifng, Cd4

Caption: MEKi-associated cell intrinsic effects in selected immune cell types. MEKi leads to transient suppressed proliferation and cytokine production, e.g., IFNγ and IL-2, in CD4+ and CD8+ T cells through prolonged TCR signaling blockade. Infiltration, cytotoxicity and cytokine release upon (re-)stimulation however appear normal. Tumor-infiltrating CD8+ T cells showed MEKi-induced increased expression of the transcription factors T-bet and Eomes leading to accumulation of more potent tumor-antigen-specific CD8+ T effector cells. Transient MEKi-associated cell-cycle progression halt leads to generation of metabolically enhanced T memory stem cells (TSCM), which give rise to potent and robust CD8+ T effector cells upon restimulation. Lower expression of PD-1 was observed in tumor-infiltrating CD8+ T cells, suggesting these cells being less prone to exhaustion and inhibition. MEK inhibition disrupts chronic BCR signaling in Breg resulting in diminished expression of suppressive surface molecules and reduction of Breg numbers removing inhibitory action on CD4+ and CD8+ T cells. MEKi treatment of NK cells does not impair viability, even at high MEKi concentrations. However, proliferation, expression of activation markers and cytolytic capacities are significantly reduced. Cell cycle progression and cellular survival mediated through activated eukaryotic translation initiation factor 4E (eIF4E) is regulated by the MAPK pathway. MEKi disrupts RAS-RAF-MEK-ERK dependent M2 polarization and shifts macrophages towards p38 MAPK dependent M1 polarization. MEKi can restore production of IL-12 and TNF in DCs reversing tumor-induced downregulation of costimulatory molecules and activation status. MEKi-associated reduction of IL-6 expression by tumor and stromal cells restores expression of costimulatory molecules, activation markers, antigen presenting receptor CD1a and functionality. In MDSCs, MEK inhibition with subsequent prevention of ERK phosphorylation led to strongly reduced accumulation in the tumor microenvironment by inhibiting cell expansion and promoting apoptosis. Furthermore, MEKi can abrogate cytokine-induced MDSC expansion.
Paper: Onco-immunomodulatory properties of pharmacological interference with RAS-RAF-MEK-ERK pathway hyperactivation. Thomas Yul Avery, et al. Front Oncol. 2022;12:931774. PMC9363660, F3
Pathway figure: Onco-immunomodulatory properties of pharmacological interference with RAS-RAF-MEK-ERK pathway hyperactivation
